Reaction: CMP + KDO-lipid IV(A) HP = CMP-3-deoxy-beta-D-manno-octulosonate + lipidA-HP
Not balanced or not checked.
Compounds:
- CMP (MNXM1103302; chebi:60377), C9H12N3O8P, charge -2, SMILES NC1=NC(=O)N([C@@H]2O[C@H](COP(=O)([O-])[O-])[C@@H](O)[C@H]2O)C=C1
- KDO-lipid IV(A) HP (MNXM11941; biggM:kdolipid4_HP)
- CMP-3-deoxy-beta-D-manno-octulosonate (MNXM1364525; chebi:85987), C17H24N3O15P, charge -2, SMILES NC1=NC(=O)N([C@@H]2O[C@H](COP(=O)([O-])O[C@@]3(C(=O)[O-])C[C@@H](O)[C@@H](O)[C@@H]([C@H](O)CO)O3)[C@@H](O)[C@H]2O)C=C1
- lipidA-HP (MNXM727332; seedM:cpd16109)

The same reaction in each source database:
- ModelSEED: CMP-KDO + lipidA-HP = CMP + H+ + KDO-lipidIV-A-HP

Names: MOAT_HP; moat-HP

Source identifiers: ModelSEED rxn10986
MetaNetX MNXR145673
